TSSC4 (Homo sapiens): relations recorded in Comparative Toxicogenomics Database
This database curates links between chemicals and genes. Its gene-to-gene pairs are inferred by rule, often only because both genes are linked to the same chemical, so the cited papers may not show a direct effect.

TSSC4 has its state changed by OGA.
TSSC4 is affected by 2-palmitoylglycerol [PMID 37199045]; FR900359 [PMID 37730182]; N(alpha)-methyl-L-tryptophan [PMID 31054353]; Selenium [PMID 19244175]; aflatoxin B1 [PMID 30157460]; atrazine [PMID 22378314]; benzo[a]pyrene [PMID 27901495, 30157460]; benzo[e]pyrene [PMID 30157460]; bisphenol A [PMID 30903817, 33376534, 35192832]; cisplatin [PMID 27392435]; cylindrospermopsin [PMID 24921660]; diazinon [PMID 22964155]; doxorubicin [PMID 29803840]; enzyme inhibitor [PMID 23301498]; methapyrilene [PMID 30157460]; methylarsonous acid [PMID 18448484]; ozone [PMID 35430440]; phenobarbital [PMID 19159669]; sodium arsenite [PMID 18448484, 34032870]; trichostatin A [PMID 28542535]; valproic acid [PMID 29154799].